# HSPA2
Organism: Homo sapiens
Identifier: P54652
Protein name: Heat shock-related 70 kDa protein 2

Regulation collected from pathway and interaction resources:
MAP3K3 (Mitogen-activated protein kinase kinase kinase 3) acts on HSPA2 [HPRD, PhosphoPoint, SPIKE; PMID 1474216, 14743216, 17145710]
RIPK2 (Receptor-interacting serine/threonine-protein kinase 2) acts on HSPA2 [PhosphoPoint, SPIKE; PMID 14743216, 17145710]
CDK1 (Cyclin-dependent kinase 1) acts on HSPA2 [HPRD, PhosphoPoint; PMID 9247342]
MAPK8 (Mitogen-activated protein kinase 8) inhibits HSPA2 [Adhesome; PMID 10592173]
Signalling regulators without a cited paper, each activates HSPA2: CDK7, LYN, PTK2B, TGFBR2 [Wang]
Binding partners, no direction known: BAG4 [HuRI, IntAct, Lit-BM-17; PMID 25036637, 32296183]; EWSR1 [HPRD, SPIKE; PMID 16713569]; HSF2 [HINT, IntAct; PMID 33961781, 25036637]; HSPBP1 [HINT, HPRD, IntAct, SPIKE; PMID 33961781, 35271311, 16189514, 16713569, 25416956]; MEOX2 [HPRD, SPIKE; PMID 16713569]; PTK2 [Adhesome, Wang; PMID 12611892]; PXN [Adhesome, Wang; PMID 14718530]

Intercellular roles and location: intracellular, receptor